FASTKD2: innate immunity interactions
Curated in InnateDB. Organism: Homo sapiens.

- FASTKD2 interacts with IRF2BP2 (physical association; FASTKD2 dna). chromatin immunoprecipitation assay, epithelial cell, breast cancer cell, PMID 21444724
- ZC3H3 interacts with FASTKD2 (physical association). anti bait coimmunoprecipitation, epithelial cell, embryonic kidney cell line, PMID 26186194